Pathway figure: Emerging Role of YAP and the Hippo Pathway in Prostate Cancer
Paper: Emerging Role of YAP and the Hippo Pathway in Prostate Cancer. Filippos Koinis, et al. Biomedicines. 2022 Nov;10(11):2834. PMC9687800, F1
Text mining of the figure suggests these Homo sapiens genes: VGLL4, MST1, SAV1, LATS1

Caption: Hippo YAP/TAZ signaling pathway in early PCa. When the Hippo pathway is switched ON, phosphorylation of Mst1 and Lats1 by Merlin and MAPK leads to phosphorylation of YAP/TAZ that forms a complex with 14–3–3 protein in the cytoplasm. VGLL4 binds to TEAD binding promoters thus, blocking the expression of genes important for proliferation, migration and tumorigenesis. In the OFF condition, in early prostate tumor cells, Lats1/2 is dephosphorylated due to various mechanisms such as degradation of Mst1/2 by Hsp27, complex formation of Lats1/2 with Par3 and Merlin and dissociation of Lats1/2 and KIBRA complex by Par3. Due to blocking of physiological kinase cascade of the Hippo pathway, unphosphorylated YAP/TAZ enters the nucleus and act as co-regulator of TEAD transcription factors leading to expression of target genes.
